Phage-encoded ten-eleven translocation dioxygenase (TET) is active in C5-cytosine hypermodification in DNA
Phage-encoded ten-eleven translocation dioxygenase (TET) is active in C5-cytosine hypermodification in DNA. Evan J. Burke, et al. Proc Natl Acad Sci U S A. 2021 Jun 29;118(26):e2026742118. PMC8256090, F1

(A) Iterative oxidation of 5mC by the mammalian TET dioxygenase. (B) Biosynthetic pathway for base J incorporation into DNA by JBP1/JBP2 and β-glucosyltransferase in T. brucei. (C) Methylation of cytosine by the SAM-dependent C5-MT.
